Icosanoyl-CoA (cpd01393) in ModelSEED biochemistry

formula C41H70N7O17P3S, charge -4, mass 1058.0; SMILES CCCCCCCCCCCCCCCCCCCC(=O)SCCNC(=O)CCNC(=O)[C@H](O)C(C)(C)COP(=O)([O-])OP(=O)([O-])OC[C@H]1O[C@@H](n2cnc3c(N)ncnc32)[C@H](O)[C@@H]1OP(=O)([O-])[O-]; InChIKey JYLSVNBJLYCSSW-IBYUJNRCSA-J

Synonyms: 3'-phosphonatoadenosine 5'-(3-{(3R)-3-hydroxy-4-[(3-{[2-(icosanoylsulfanyl)ethyl]amino}-3-oxopropyl)amino]-2,2-dimethyl-4-oxobutyl} diphosphate); ArachCoA; Arachidoyl-CoA; Eicosanoyl-CoA; arachidoyl-CoA; eicosanoyl-CoA; eicosanoyl-CoA(4-)

KEGG C02041; MetaCyc CPD-9965; ChEBI 57380

Formed in:
- 2 NADH + 3 H+ + Malonyl-CoA + strcoa => H2O + 2 NAD + CoA + CO2 + Icosanoyl-CoA (rxn06135, EC 2.3.1.119)
- 2 NADPH + 3 H+ + Malonyl-CoA + strcoa => H2O + 2 NADP + CoA + CO2 + Icosanoyl-CoA (rxn06136, EC 2.3.1.119)
- H2O [inside] + ATP [inside] + Icosanoyl-CoA [inside] => ADP [inside] + Phosphate [inside] + H+ [inside] + Icosanoyl-CoA [outside] (rxn18902, EC 3.6.3.47)
- NADPH + H+ + (2E)-arachidoenoyl-CoA => NADP + Icosanoyl-CoA (rxn19046, EC 1.3.1.-)
- 3 H+ + Malonyl-CoA + strcoa + 2 NADH-P-OR-NOP <=> H2O + CoA + CO2 + Icosanoyl-CoA + 2 NAD-P-OR-NOP (rxn19921, EC 2.3.1.119)
- CoA + Arachidoyl-ACPs <=> Icosanoyl-CoA + ACP (rxn26679, EC 2.3.1.-)
- 2 NADH + Malonyl-CoA + strcoa <=> 2 NAD + CoA + CO2 + Icosanoyl-CoA (rxn30704)
- 2 NADPH + Malonyl-CoA + strcoa <=> 2 NADP + CoA + CO2 + Icosanoyl-CoA (rxn30705)
- ATP + CoA + Arachidic acid <=> PPi + AMP + Icosanoyl-CoA (rxn37323, EC 6.2.1.3)
- FADH2 + (2E)-arachidoenoyl-CoA => FAD + Icosanoyl-CoA (rxn51261)
- NADH + H+ + (2E)-arachidoenoyl-CoA => NAD + Icosanoyl-CoA (rxn52210)
Consumed in:
- 2 NAD + CO2 + Icosanoyl-CoA => 2 NADH + 2 H+ + Malonyl-CoA + strcoa (rxn01591, EC 2.3.1.119)
- 2 NADP + CO2 + Icosanoyl-CoA => 2 NADPH + 2 H+ + Malonyl-CoA + strcoa (rxn01592, EC 2.3.1.119)
- H2O + Icosanoyl-CoA => CoA + H+ + Arachidic acid (rxn11710, EC 3.1.2.2)
- H+ + Malonyl-CoA + Icosanoyl-CoA <=> CoA + CO2 + 3-oxo-behenoyl-CoA (rxn23554, EC 2.3.1.-, 2.3.1.199)
- Icosanoyl-CoA <=> 2 H+ + delta5-eicosenoyl-CoA (rxn24873)
- Icosanoyl-CoA + 1-Dodecanol <=> CoA + arachidoyl dodecanoate (rxn25516, EC 2.3.1.75)
- Icosanoyl-CoA + Malonyl-acyl-carrierprotein- <=> CoA + CO2 + 3-oxo-behenoyl-ACPs (rxn26660, EC 2.3.1.41)
- O2 + Icosanoyl-CoA => H2O2 + (2E)-arachidoenoyl-CoA (rxn35688, EC 1.3.3.6)
- 6 NADPH + 9 H+ + 3 D-methylmalonyl-CoA + Icosanoyl-CoA + ACP <=> 3 H2O + 6 NADP + 4 CoA + 3 CO2 (rxn43508, EC 2.3.1.252)
- O2 + 2 H+ + Icosanoyl-CoA + 2 FERROCYTOCHROME-B5 <=> 2 H2O + delta5-eicosenoyl-CoA + 2 FERRICYTOCHROME-B5 (rxn47634, EC 1.14.19.10)
- Sphinganine + Icosanoyl-CoA <=> CoA + H+ + N-eicosanoylsphinganine (rxn50520)
- 1-Acyl-sn-glycerol 3-phosphate + Icosanoyl-CoA <=> CoA + 1-(9Z)-octadecenoyl-2-eicosanoyl-sn-glycero-3-phosphate (rxn50656)
- Icosanoyl-CoA + 2-mono-C18:1 <=> CoA + 1-eicosanoyl-2-(9Z)-octadecenoyl-sn-glycerol (rxn50755)
- Icosanoyl-CoA + 1-Palmitoylglycerophosphocholine <=> CoA + 1-hexadecanoyl-2-eicosanoyl-sn-glycero-3-phosphocholine (rxn51691)
- 2 H+ + 2 Malonyl-CoA + Icosanoyl-CoA <=> 3 CoA + 2 CO2 + 4-hydroxy-6-nonadecylpyran-2-one (rxn51884)
- 3 H+ + 3 Malonyl-CoA + Icosanoyl-CoA <=> 4 CoA + 3 CO2 + 4-hydroxy-6-(2-oxohenicosyl)pyran-2-one (rxn51887)
- Carnitine + Icosanoyl-CoA <=> CoA + O-eicosanoyl-(R)-carnitine (rxn51976)
- Sphingoid + Icosanoyl-CoA <=> CoA + H+ + N-eicosanoyl-sphing-4-enine (rxn52053)
- O2 + 2 H+ + Icosanoyl-CoA + 2 Fe(II)-[cytochrome b5] <=> 2 H2O + delta5-eicosenoyl-CoA + 2 Fe(III)-[cytochrome b5] (rxn52091)
- H+ + Icosanoyl-CoA + oxidized [electron-transfer flavoprotein] <=> Reduced electron-transferring flavoprotein + (2E)-arachidoenoyl-CoA (rxn52427)
- Glycine + Icosanoyl-CoA <=> CoA + H+ + N-eicosanoylglycinate (rxn52837)
- Taurine + Icosanoyl-CoA <=> CoA + H+ + N-eicosanoyl-taurine (rxn52892)
- O2 + 2-Oxoglutarate + Icosanoyl-CoA => CO2 + Succinate + 2-hydroxyeicosanoyl-CoA (rxn53738)
- Icosanoyl-CoA + Phytosphingosine <=> CoA + H+ + N-eicosanoyl-(4R)-hydroxysphinganine (rxn55903)
- Icosanoyl-CoA + 3-Dehydrosphinganine <=> CoA + H+ + N-eicosanoyl-3-oxosphinganine (rxn56911)